(2S)-hydroxy-all-trans-beta-carotene (cpd47245) in ModelSEED biochemistry

formula C40H56O, charge 0, mass 552.882; SMILES CC1=C(/C=C/C(C)=C/C=C/C(C)=C/C=C/C=C(C)/C=C/C=C(C)/C=C/C2=C(C)CC[C@H](O)C2(C)C)C(C)(C)CCC1; InChIKey KOTBWDXNYNTNIY-MAUNZTJLSA-N

MetaCyc CPD-21987

Formed in:
- NADH + O2 + H+ + beta-Carotene => H2O + NAD + (2S)-hydroxy-all-trans-beta-carotene (rxn60687)
Consumed in:
- NADH + O2 + H+ + (2S)-hydroxy-all-trans-beta-carotene => H2O + NAD + (2R,2'R)-beta-carotene-2,2'-diol (rxn58586)